MNXR155365: Hydroxylation of cerivastatin-M1 to M24 in hepatocytes

Reaction: H(+) (MNXM1) + O2 (MNXM735438) + NADPH (MNXM738702) + Cerivastatin-M1 (MNXM744666) = NADP(+) (MNXM5) + Cerivastatin-M24 (MNXM744669) + H2O (WATER)
Mass and charge balanced.
Compounds:
- H(+) (MNXM1; mnx:PROTON), H, charge 1, SMILES [H+]
- O2 (MNXM735438; chebi:15379), O2, charge 0, SMILES O=O
- NADPH (MNXM738702; chebi:57783), C21H26N7O17P3, charge -4, SMILES NC(=O)C1=CN([C@@H]2O[C@H](COP(=O)([O-])OP(=O)([O-])OC[C@H]3O[C@@H](N4C=NC5=C4N=CN=C5N)[C@H](OP(=O)([O-])[O-])[C@@H]3O)[C@@H](O)[C@H]2O)C=CC1
- Cerivastatin-M1 (MNXM744666; biggM:crvsm1), C24H29FNNaO5, charge 0, SMILES CC(C)C1=NC(C(C)C)=C(/C=C/C(O)CC(O)C(=O)O[Na])C(C2=CC=C(F)C=C2)=C1CO
- NADP(+) (MNXM5; chebi:58349), C21H25N7O17P3, charge -3, SMILES NC(=O)C1=CC=C[N+]([C@@H]2O[C@H](COP(=O)([O-])OP(=O)([O-])OC[C@H]3O[C@@H](N4C=NC5=C4N=CN=C5N)[C@H](OP(=O)([O-])[O-])[C@@H]3O)[C@@H](O)[C@H]2O)=C1
- Cerivastatin-M24 (MNXM744669; biggM:crvsm24), C24H29FNNaO6, charge 0, SMILES CC(C)C1=C(/C=C/C(O)CC(O)C(=O)O[Na])C(C2=CC=C(F)C=C2)=C(CO)C(C(C)CO)=N1
- H2O (WATER; mnx:WATER), H2O, charge 0, SMILES [H]O[H]

The same reaction in each source database:
- BiGG CRVS1M24hc (Hydroxylation of cerivastatin-M1 to M24 in hepatocytes): H2O H2O + Nicotinamide adenine dinucleotide phosphate + Cerivastatin-M24 = H+ + Nicotinamide adenine dinucleotide phosphate - reduced + O2 O2 + Cerivastatin-M1
